Relations of Homo sapiens RBM42 in PhosphoSitePlus, through Pathway Commons

RBM42 has its phosphorylation controlled by CHEK1 [PMID 21851590].